Relations of Homo sapiens PGBD5 in Comparative Toxicogenomics Database, through Pathway Commons
Gene-to-gene relations here were derived automatically, often by joining two papers through a shared chemical. They need not mean that one gene acts on the other.

PGBD5 has its expression controlled by PPARA [PMID 19710929]; TGFB1 [PMID 30165855].
PGBD5 is affected by 17beta-estradiol [PMID 17404688, 30165855, 31614463]; 3,4-dichloroaniline [PMID 24172598]; 4,4'-sulfonyldiphenol [PMID 31601247]; BKM120 [PMID 36139627]; CGP 52608 [PMID 28238834]; N(alpha)-methyl-L-tryptophan [PMID 31054353]; S-(1,2-dichlorovinyl)-L-cysteine [PMID 35811015]; all-trans-retinoic acid [PMID 21934132, 33167477]; benzo[a]pyrene [PMID 20064835, 27901495]; bisphenol A [PMID 27685785]; cadmium atom [PMID 29741670]; calcitriol [PMID 26485663]; diuron [PMID 24172598]; doxorubicin [PMID 29803840]; leflunomide [PMID 28988120]; lipopolysaccharide [PMID 35811015]; paracetamol [PMID 29067470, 33387578]; pirinixic acid [PMID 19710929]; progesterone [PMID 17404688]; sotorasib [PMID 36139627]; trametinib [PMID 36139627]; triclosan [PMID 30510588]; valproic acid [PMID 17963808, 23179753, 24935251, 25979313, 28001369, 29154799].
PGBD5 is in a complex with RORA.